Liver metabolic pathway of alcohol
Murine Models for the Study of Fetal Alcohol Spectrum Disorders: An Overview. Laura Almeida, et al. Front Pediatr. 2020;8:359. PMC7373736, F3

Liver metabolic pathway of alcohol. ADH, alcohol dehydrogenase; ALDH, aldehyde dehydrogenase; ROS, reactive oxygen species; SOD, Superoxide Dismutase; GPX, Glutathione peroxidase; GR, Glutathione reductase. The ADH, ALDH enzymes and the P450 2E1 cytochrome participate in the oxidative metabolism of alcohol. The activity of the P450 2E1 cytochrome in alcohol metabolism and the re-oxidation of NADH via the electron transport chain in the mitochondria results in the formation of ROS. Catalase in peroxisomes, SOD in mitochondria and GPX-GR in cytosol are activated by an increase of oxidative stress to reduce the levels of ROS. High amounts of ROS lead to a down-regulation (negative feedback) of the antioxidant response.

Automatic matches of the figure's words to Homo sapiens gene names (unchecked): SOD2, SOD1, SOD3, ADH1C, ADH6, ADH1A, ADH1B, ADH4, ADH5, ADH7, ADHFE1, ALDH1A1, ALDH2, ALDH1A3, ALDH9A1, ALDH5A1, ALDH3A1, ALDH3B1, ALDH3A2, ALDH7A1, ALDH1A2, CYP2E1
